glutamine N-phenylacetyltransferase
EC 2.3.1.14
Class: Transferases > Acyltransferases > Transferring groups other than aminoacyl groups
Systematic name: phenylacetyl-CoA:L-glutamine alpha-N-phenylacetyltransferase
Also called: glutamine phenylacetyltransferase; phenylacetyl-CoA:L-glutamine N-acetyltransferase

## Reaction
phenylacetyl-CoA + L-glutamine = CoA + alpha-N-phenylacetyl-L-glutamine

## Reactions in KEGG
L-Glutamate + 4-Hydroxyphenylacetyl-CoA <=> CoA + 4-Hydroxyphenylacetylglutamic acid (R04776)
Phenylacetyl-CoA + L-Glutamine <=> CoA + Phenylacetylglutamine (R02576)

## Substrates
phenylacetyl-CoA; L-glutamine

## Products
CoA; alpha-N-phenylacetyl-L-glutamine

## Pathways
Tyrosine metabolism (map00350)
Phenylalanine metabolism (map00360)

## History
EC 2.3.1.14 created 1961

## References
MOLDAVE K and MEISTER A. Synthesis of phenylacetylglutamine by human tissue. J Biol Chem 229:463-76 (1957) PMID:13491597
